MNXR132826: glutathione transferase

Reaction: fluoride (MNXM1092965) + 2,4-dinitrophenyl-S-glutathione (MNXM1101886) + H(+) (MNXM1) = 1-fluoro-2,4-dinitrobenzene (MNXM32783) + glutathione (MNXM490899)
Mass and charge balanced.
EC numbers: 2.5.1.18 (glutathione transferase)

The same reaction in each source database:
- SABIO-RK 6621: Reduced glutathione + 1-Fluoro-2,4-dinitrobenzene = S-(2,4-Dinitrophenyl)glutathione + HF
